Organism: Homo sapiens
Source: TCDB, family

Members (11):
- SLC5A1, SLC5A10, SLC5A11, SLC5A12, SLC5A3, SLC5A4, SLC5A5, SLC5A6, SLC5A7, SLC5A8, SLC5A9

Category: Solute:Sodium Symporter (SSS)